Reaction: 50 UDP + Diglucosyl-diacylglycerol (SA) 2 = 50 UDP-alpha-D-glucose + Glcbeta1->3acyl2Gro
Not balanced or not checked.
Compounds:
- UDP (MNXM1102128; chebi:58223), C9H11N2O12P2, charge -3, SMILES O=C1C=CN([C@@H]2O[C@H](COP(=O)([O-])OP(=O)([O-])[O-])[C@@H](O)[C@H]2O)C(=O)N1
- Diglucosyl-diacylglycerol (SA) 2 (MNXM92278; biggM:dgdcg_SA2)
- UDP-alpha-D-glucose (MNXM1364019; chebi:58885), C15H22N2O17P2, charge -2, SMILES O=C1C=CN([C@@H]2O[C@H](COP(=O)([O-])OP(=O)([O-])O[C@H]3O[C@H](CO)[C@@H](O)[C@H](O)[C@H]3O)[C@@H](O)[C@H]2O)C(=O)N1
- Glcbeta1->3acyl2Gro (MNXM726131; seedM:cpd12452), C11H16O10*2, charge 0, SMILES [*]C(=O)OC[C@H](CO[C@@H]1O[C@H](CO)[C@@H](O)[C@H](O)[C@H]1O)OC([*])=O

The same reaction in each source database:
- ModelSEED: 50 UDP-glucose + Glcbeta1->3acyl2Gro = 50 UDP + Diglucosyl-diacylglycerol (SA) 2

Names: UDPglucose:3g12dgr 3-D-glucosyltransferase 2; UDPG3g12dgrGT_SA2

Source identifiers: ModelSEED rxn10894
MetaNetX MNXR152252
